Ortholog: niddamycin polyketide synthase 3
KEGG ortholog K16373
Symbol: nidA3

Pathways:
* Type I polyketide structures (map01052)

Functional classification:
* KEGG Orthology (KO) > Brite Hierarchies > Protein families: metabolism > Polyketide biosynthesis proteins
* Polyketide biosynthesis proteins > Polyketide synthase (PKS) > Modular type I PKS > cis-AT PKS > Niddamycin PKS

References:
* Kakavas SJ et al. Identification and characterization of the niddamycin polyketide synthase genes from Streptomyces caelestis. J Bacteriol 179:7515-22 (1997) PMID:9393718
